Subunit: STAT4
Organism: Homo sapiens

Complexes listed under this subunit:
1. STAT4 homodimer: STAT4 [ComplexPortal; PMID 15864272, 14755292, 18591661, 24058793]